yybP-ykoY - Clostridiaceae
Clostridiaceae, RegPrecise 3

Regulator family: RF00080
Regulator type: RNA regulatory element
Genomes: Clostridium beijerincki NCIMB 8052 (4 genes); Clostridium perfringens ATCC 13124 (2 genes); Clostridium tetani E88 (1 genes); Clostridium difficile 630 (1 genes); Clostridium phytofermentans ISDg (3 genes); Clostridium cellulolyticum H10 (2 genes); Clostridium scindens ATCC 35704 (3 genes); Clostridium sp. SS2/1 (2 genes); Clostridium bolteae ATCC BAA-613 (4 genes); Clostridium botulinum A str. ATCC 3502 (3 genes); Clostridium kluyveri DSM 555 (2 genes); Clostridium bartlettii DSM 16795 (2 genes); Clostridium butyricum 5521 (2 genes); Clostridium nexile DSM 1787 (2 genes); Clostridium hiranonis DSM 13275 (2 genes); Clostridium sp. L2-50 (3 genes)

Regulated gene orthologs, most conserved first:
- atcL (Calcium-transporting ATPase (EC 3.6.3.8)): 13 of 16 genomes (Cbei_0306, CPF_0317, CTC00664, CD2503, null, CLOSCI_02991, CLOBOL_04443, CBO1545, CLOBAR_01021, CBY_2688, CLONEX_03625, CLOHIR_02014, CLOL250_02208)
- COG1971 (Putative membrane protein, COG1971): 8 of 16 genomes (CPF_0516, null, CLOSS21_00786, CLOBOL_03265, CBO1290, CLOBAR_01351, CLONEX_00436, CLOHIR_01890)
- ykoY (Membrane protein, TerC family): 3 of 16 genomes (Cbei_2212, Ccel_1647, CKL_2793)
- CPF_0680 (conserved hypothetical protein): 2 of 16 genomes (CLOSCI_01438, CLOBOL_01899)
- COG0530 (putative K+-dependent Na+/Ca+ exchanger): 2 of 16 genomes (CLOSS21_00097, CLOL250_02694)
- COG2119 (Probable transmembrane protein): 2 of 16 genomes (CKL_3423, CLOL250_02695)
- Cbei_1147 (probable metal-dependent peptidase): 1 of 16 genomes (Cbei_3038)
- htpX (Peptidase M48, Ste24p precursor): 1 of 16 genomes (Cbei_2213)
